Trans-D2-hexacos-2-enoyl-ACPs (cpd28274) in ModelSEED biochemistry

formula C40H74N3O9PR2S, charge 0; SMILES *[NH2+][C@@H](COP(=O)([O-])OCC(C)(C)[C@@H](O)C(=O)NCCC(=O)NCCSC(=O)/C=C/CCCCCCCCCCCCCCCCCCCCCCC)C(*)=O

Synonyms: a trans-hexacos-2-enoyl-[acp]

MetaCyc Trans-D2-hexacos-2-enoyl-ACPs

Formed in:
- R-3-hydroxycerotoyl-ACPs <=> H2O + Trans-D2-hexacos-2-enoyl-ACPs (rxn20832, EC 2.3.1.-)
Consumed in:
- NADH + H+ + Trans-D2-hexacos-2-enoyl-ACPs <=> NAD + Cerotoyl-ACPs (rxn20833, EC 2.3.1.-)